Estradiol dipropionate
KEGG compound C13077

[Properties]
Formula: C24H32O4
Exact mass: 384.2301
Mol weight: 384.5085

[Classification]
Lipids > ST  Sterol lipids > ST02 Steroids > ST0201 C18 steroids (estrogens) and derivatives

[Comment]
Same as: D01617

[Cross-references]
CAS: 113-38-2
PubChem: 585141
ChEBI: 31560
LIPIDMAPS: LMST02010040
3DMET: B04567
NIKKAJI: J5.131D
